# Castasterone <=> 26-Hydroxycastasterone
KEGG reaction R09761

## Equation
Castasterone <=> 26-Hydroxycastasterone

## Compounds
* Castasterone (C15794, C28H48O5)
* 26-Hydroxycastasterone (C19873, C28H48O6)

## Substrate-product pairs
* Castasterone / 26-Hydroxycastasterone (RC01216)

## Pathways
* Brassinosteroid biosynthesis (map00905)

## Enzymes
* (EC 1.14.-.-)

## Orthologs
* PHYB activation tagged suppressor 1 (CYP734A1, BAS1, K15639): Arabidopsis BAS1
